Pathway figure: Methodical workflow for the current investigation
Paper: Network-based identification genetic effect of SARS-CoV-2 infections to Idiopathic pulmonary fibrosis (IPF) patients. Tasnimul Alam Taz, et al. Brief Bioinform. 2020 Oct 7 :bbaa235. PMC7665362, F1

Caption: Methodical workflow for the current investigation. Two type of samples (control cells, SARS-CoV-2 infected cells) were collected from SARS-CoV-2 infected lung epithelial cells and both are included in the GSE147507 dataset. GSE147507 dataset contains a sample of SARS-CoV-2 infected lung epithelial cells and the GSE35145 dataset contains IPF affected lung samples. Common DEGs were identified from both the datasets using the R programming language. From the common DEGs, GO identification, KEGG pathway, PPIs network, TF and miRNA analysis, hub gene identification and module analysis was designed and based on those analysis drug molecule identification was performed.
